# C5AR2
Type: protein
Organism: Homo sapiens
Identifier: Q9P296
Protein name: C5a anaphylatoxin chemotactic receptor 2

Curated causal relations that act on it:
- C5 (Complement C5) up-regulates C5AR2 by binding; regulator modified by cleavage:Arg751;Arg677.
  Evidence (PMID 11773063; Homo sapiens; complement C5a (anaphylatoxin) fragment: PRO_0000005988): Here we report that the orphan receptor c5l2/gpr77, which shares 35% amino acid identity with cd88, binds c5a with high affinity.
- Avacopan (chemical) down-regulates the activity of C5AR2 by binding.
  Evidence (PMID 31734405; Homo sapiens): CCX168 (avocapan), a C5aR antagonist, has proven its safety and efficiency in phase I and phase II trials conducted in AAV patients.